exopolysaccharide biosynthesis glycosyltransferase PssG
KEGG ortholog K25909
Symbol: pssG

[Pathways]
* Exopolysaccharide biosynthesis (map00543)

[Cross-references]
* COG: COG1216
* CAZy: GT2

[References]
* Marczak M et al. PssJ Is a Terminal Galactosyltransferase Involved in the Assembly of the Exopolysaccharide Subunit in Rhizobium Leguminosarum bv. Trifolii. Int J Mol Sci 21:E7764 (2020) doi:10.3390/ijms21207764
